Ortholog: stromal processing peptidase, chloroplastic
KEGG ortholog K25894
Symbol: SPP
EC: 3.4.24.-

Functional classification:
- KEGG Orthology (KO) > Brite Hierarchies > Protein families: metabolism > Peptidases and inhibitors
- Peptidases and inhibitors > Metallo peptidases > Family M16: pitrilysin family

Genes in model organisms:
- Arabidopsis thaliana (thale cress): SPP
- Oryza sativa japonica (Japanese rice): 4341569

References:
- Richter S and Lamppa GK. A chloroplast processing enzyme functions as the general stromal processing peptidase. Proc Natl Acad Sci U S A 95:7463-8 (1998) PMID:9636172
- Zhong R et al. A pea antisense gene for the chloroplast stromal processing peptidase yields seedling lethals in Arabidopsis: survivors show defective GFP import in vivo. Plant J 34:802-12 (2003) doi:10.1046/j.1365-313x.2003.01772.x
